A KEGG ortholog group

## Pathways
- Shigellosis (map05131)

## Diseases
- Venous malformations (H00531)

## Functional classification
- KEGG Orthology (KO) > Brite Hierarchies > Protein families: genetic information processing > Ubiquitin system
- Ubiquitin system > Ubiquitin ligases (E3) > Multi subunit type E3 > Multi subunit type E3 associated proteins

The ortholog described above: glomulin
KEGG ortholog K23345
Symbol: GLMN

## Genes in model organisms
- Homo sapiens (human): GLMN
- Mus musculus (house mouse): Glmn
- Drosophila melanogaster (fruit fly): CG30496
- Arabidopsis thaliana (thale cress): ALF4
- Rattus norvegicus (rat): Glmn
- Danio rerio (zebrafish): glmnb, glmna
- Oryza sativa japonica (Japanese rice): 4345184

## Cross-references
- GO: 0005171 0055105

## References
- Chambraud B et al. FAP48, a new protein that forms specific complexes with both immunophilins FKBP59 and FKBP12. Prevention by the immunosuppressant drugs FK506 and rapamycin. J Biol Chem 271:32923-9 (1996) PMID:8955134
